A compound

[Properties]
- Formula: C23H37NO6S
- Exact mass: 455.2342
- Mol weight: 455.61

[Reactions]
- Leukotriene E4 + Oxygen + NADPH + H+ <=> this compound + NADP+ + H2O (R04256, EC 1.14.13.34)

[Pathways]
- Arachidonic acid metabolism (map00590)

[Classification]
- Lipids > FA  Fatty acyls > FA03 Eicosanoids > FA0302 Leukotrienes

Name of this compound: 20-Hydroxyleukotriene E4
KEGG compound C03577
Also called: 20-OH-LTE4; 20-OH-Leukotriene E4

[Cross-references]
- CAS: 111844-33-8
- PubChem: 6369
- ChEBI: 28700
- LIPIDMAPS: LMFA03020025
- J-GLOBAL: J541.638H
